Organism: Homo sapiens
Source: miRTarBase
Content: experimentally tested microRNA to target interactions; genes are those of the organism named

Weak evidence from HITS-CLIP, PMID 19536157 (8):
COPS8, HNRNPU, ACADSB, EBF4, KCTD6, TRIM67, NOTCH2, TIMM8A

Weak evidence from HITS-CLIP, PMID 23313552 (5):
- ASB16 (ankyrin repeat and SOCS box containing 16)
- BRWD1 (bromodomain and WD repeat domain containing 1)
- KMT2A (lysine methyltransferase 2A)
- MINK1 (misshapen like kinase 1)
- YTHDF1 (YTH N6-methyladenosine RNA binding protein F1)

Weak evidence from HITS-CLIP, PMID 23824327 (31):
- ARL6IP6 (ARF like GTPase 6 interacting protein 6)
- BSND (barttin CLCNK type accessory subunit beta)
- BTD (biotinidase)
- CEP43 (centrosomal protein 43)
- CREG2 (cellular repressor of E1A stimulated genes 2)
- EMC3 (ER membrane protein complex subunit 3)
- EVC2 (EvC ciliary complex subunit 2)
- FGD4 (FYVE, RhoGEF and PH domain containing 4)
- HYCC2 (hyccin PI4KA lipid kinase complex subunit 2)
- KRTAP5-9 (keratin associated protein 5-9)
- MAGEB4 (MAGE family member B4)
- MAPK6 (mitogen-activated protein kinase 6)
- MICA (MHC class I polypeptide-related sequence A)
- NEK4 (NIMA related kinase 4)
- NR2F6 (nuclear receptor subfamily 2 group F member 6)
- NUCB1 (nucleobindin 1)
- OLR1 (oxidized low density lipoprotein receptor 1)
- PDE12 (phosphodiesterase 12)
- PDPK1 (3-phosphoinositide dependent protein kinase 1)
- RAB3IP (RAB3A interacting protein)
- RPH3AL (rabphilin 3A like (without C2 domains))
- SAMD15 (sterile alpha motif domain containing 15)
- SH3D19 (SH3 domain containing 19)
- SH3TC2 (SH3 domain and tetratricopeptide repeats 2)
- SHOC2 (SHOC2 leucine rich repeat scaffold protein)
- SRRM4 (serine/arginine repetitive matrix 4)
- TCEANC2 (transcription elongation factor A N-terminal and central domain containing 2)
- VXN (vexin)
- WDFY2 (WD repeat and FYVE domain containing 2)
- ZNF579 (zinc finger protein 579)
- ZNF726 (zinc finger protein 726)

Weak evidence from HITS-CLIP, PMID 24906430 (2):
SEPTIN6, BACH2

Weak evidence from HITS-CLIP, PMID 27418678 (3):
SLITRK4 WDFY3 ZNF268

Weak evidence from PAR-CLIP, PMID 20371350 (16):
- UFM1 (ubiquitin fold modifier 1)
- NBPF1 (NBPF member 1)
- NBPF15 (NBPF member 15)
- VPS53 (VPS53 subunit of GARP complex)
- ARPP19 (cAMP regulated phosphoprotein 19)
- RAPGEF2 (Rap guanine nucleotide exchange factor 2)
- CDC5L (cell division cycle 5 like)
- NBPF3 (NBPF member 3)
- NBPF11 (NBPF member 11)
- RO60 (Ro60, Y RNA binding protein)
- UBXN2B (UBX domain protein 2B)
- NBPF10 (NBPF member 10)
- NBPF12 (NBPF member 12)
- NBPF14 (NBPF member 14)
- CSNK1A1 (casein kinase 1 alpha 1)
- SDE2 (spliceosome associated SDE2)

Weak evidence from PAR-CLIP, PMID 21572407 (9):
ECHDC1, KATNAL1, CAMSAP1, FRS2, TMA16, CHEK2, MAF, SH3GLB1, YWHAH

Weak evidence from PAR-CLIP, PMID 22012620 (8):
C7orf33 PCSK1 AAK1 CCDC25 CCT6A BARD1 ZBTB49 ATP6V0E2

Weak evidence from PAR-CLIP, PMID 22100165 (4):
SESN3 ALPK3 UBN2 FBXO40

Weak evidence from PAR-CLIP, PMID 23446348 (9):
DYNLT1, TMCO1, MINDY2, KCNN3, RTP4, CNIH1, RAB11FIP1, ZFP30, GID4

Weak evidence from PAR-CLIP, PMID 23592263 (23):
POM121C, DAZAP2, CNOT6L, SGK1, MPLKIP, NUFIP2, EPB41L4B, CILK1, SUCO, GNAL, FAM107B, SIX4, NPEPPS, SCARB2, CLDN1, TNRC6A, BDNF-AS, SLC16A1, AGTRAP, FLCN, MATR3, KLHL12, COX10

Weak evidence from PAR-CLIP, PMID 24398324 (1):
- KCTD2 (potassium channel tetramerization domain containing 2)

Weak evidence from PAR-CLIP, PMID 26701625 (7):
SKI, DCUN1D3, LINC01556, GPRC5A, COL1A1, NIBAN2, YKT6

Weak evidence from PAR-CLIP, PMID 27292025 (9):
- BCL2L11 (BCL2 like 11)
- KIAA1755 (KIAA1755)
- LDLR (low density lipoprotein receptor)
- MAPK1IP1L (mitogen-activated protein kinase 1 interacting protein 1 like)
- PRAMEF11 (PRAME family member 11)
- PRAMEF15 (PRAME family member 15)
- PRAMEF26 (PRAME family member 26)
- PRAMEF4 (PRAME family member 4)
- PRAMEF9 (PRAME family member 9)

microRNA: hsa-miR-3942-3p
